MNXR106485: 2-Oxosuccinamate amidohydrolase

Reaction: 2-oxosuccinamate + H2O = oxaloacetate + NH4(+)
Mass and charge balanced.
Compounds:
- 2-oxosuccinamate (MNXM1091726; chebi:57735), C4H4NO4, charge -1, SMILES NC(=O)CC(=O)C(=O)[O-]
- H2O (WATER; mnx:WATER), H2O, charge 0, SMILES [H]O[H]
- oxaloacetate (MNXM46; chebi:16452), C4H2O5, charge -2, SMILES O=C([O-])CC(=O)C(=O)[O-]
- NH4(+) (MNXM729302; chebi:28938), H4N, charge 1, SMILES [H][N+]([H])([H])[H]
EC numbers: 3.5.1.-; 3.5.1.3 (omega-amidase)

The same reaction in each source database:
- BiGG OXOSUCAH_h (2-Oxosuccinamate amidohydrolase): Ammonium + Oxaloacetate = H2O H2O + 2-Oxosuccinamate
- BiGG OXOSUCAH_m (2-Oxosuccinamate amidohydrolase): Ammonium + Oxaloacetate = H2O H2O + 2-Oxosuccinamate
- KEGG R00348 (2-oxosuccinamate amidohydrolase): 2-Oxosuccinamate + H2O <=> Oxaloacetate + Ammonia
- MetaCyc RXN-6562: 2-oxosuccinamate + H2O => oxaloacetate + ammonium
- Rhea 59412: 2-oxosuccinamate + H2O = oxaloacetate + NH4(+)
- SABIO-RK 822: H2O + 2-Oxosuccinamate = NH3 + Oxaloacetate
- ModelSEED rxn00254 (2-oxosuccinamate amidohydrolase; 2-Oxosuccinamate amidohydrolase; R00348): H2O + 2-Oxosuccinamate = NH3 + Oxaloacetate
- ModelSEED rxn20013 (L-OXOACET-RXN.c; 2-Oxosuccinamate amidohydrolase; 2-oxosuccinamate amidohydrolase): H2O + 2-Oxosuccinamate = NH3 + Oxaloacetate
- ModelSEED rxn24177 (RXN-6562.c; 2-Oxosuccinamate amidohydrolase; 2-oxosuccinamate amidohydrolase): H2O + 2-Oxosuccinamate = NH3 + Oxaloacetate
